Adgrl1 (MGI:MGI:1929461)
Organism: Mus musculus
Type: Gene Ontology causal activity model

Annotated activities:
- Adgrl1 acts causally upstream of or within positive regulation of synapse assembly [PMID 24613359]